MNXR111986: S-adenosyl-L-homocysteine:norgalanthamine N-methyltransferase

Reaction: S-adenosyl-L-homocysteine (MNXM1102167) + galanthamine (MNXM11626) + H(+) (MNXM1) = S-adenosyl-L-methionine (MNXM1363767) + Norgalanthamine (MNXM7596)
Mass and charge balanced.
Compounds:
- S-adenosyl-L-homocysteine (MNXM1102167; chebi:57856), C14H20N6O5S, charge 0, SMILES NC1=NC=NC2=C1N=CN2[C@@H]1O[C@H](CSCC[C@H]([NH3+])C(=O)[O-])[C@@H](O)[C@H]1O
- galanthamine (MNXM11626; chebi:42944), C17H21NO3, charge 0, SMILES COC1=CC=C2CN(C)CC[C@@]34C=C[C@H](O)C[C@@H]3OC1=C24
- H(+) (MNXM1; mnx:PROTON), H, charge 1, SMILES [H+]
- S-adenosyl-L-methionine (MNXM1363767; chebi:59789), C15H23N6O5S, charge 1, SMILES C[S+](CC[C@H]([NH3+])C(=O)[O-])C[C@H]1O[C@@H](N2C=NC3=C2N=CN=C3N)[C@H](O)[C@@H]1O
- Norgalanthamine (MNXM7596; chebi:31919), C16H19NO3, charge 0, SMILES COC1=C2O[C@H]3C[C@@H](O)C=C[C@]34CCNCC(=C24)C=C1
EC numbers: 2.1.1; 2.1.1.-

The same reaction in each source database:
- KEGG R08441 (S-adenosyl-L-homocysteine:norgalanthamine N-methyltransferase): Norgalanthamine + S-Adenosyl-L-methionine <=> Galanthamine + S-Adenosyl-L-homocysteine
- MetaCyc RXN-18125: S-adenosyl-L-methionine + N-demethylgalanthamine => S-adenosyl-L-homocysteine + galanthamine + H+
- ModelSEED rxn12087 (S-adenosyl-L-homocysteine:Norgalanthamine N-methyltransferase; R08441): S-Adenosyl-L-methionine + Norgalanthamine = S-Adenosyl-homocysteine + H+ + Galantamine
